i antigen and I antigen biosynthesis

8 reactions in ModelSEED biochemistry, ordered through shared intermediates.

1. UDP-galactose-glycoprotein galactosyltransferase (rxn17594): UDP-galactose + CPD-8595 <=> UDP + H+ + B-D-Gal-14-B-D-NAcGln-Glglycopeptides. EC 2.4.1.38
2. poly-N-acetyllactosamine extension enzyme (rxn17529): UDP-N-acetylglucosamine + B-D-Gal-14-B-D-NAcGln-Glglycopeptides <=> UDP + H+ + N-ACETYL-BETA-D-GLUCOSAMINYL-13-ETCETERA. EC 2.4.1.149
3. unnamed reaction (rxn47938): N-ACETYL-BETA-D-GLUCOSAMINYL-13-ETCETERA + UDP-D-galactopyranose <=> UDP + H+ + i-Antigens
4. unnamed reaction (rxn45065): UDP-N-acetylglucosamine + i-Antigens <=> UDP + H+ + CPD-16494. EC 2.4.1.150
5. unnamed reaction (rxn44374): UDP-D-galactopyranose + CPD-16494 <=> UDP + H+ + I-antigens
6. unnamed reaction (rxn41752): N-Acetyl-beta-D-glucosaminyl-glycopeptide + UDP-D-galactopyranose <=> UDP + H+ + beta-D-Galactosyl-1,4-N-acetyl-D-glucosaminyl-glycoprotein. EC 2.4.1.38
7. unnamed reaction (rxn47288): UDP-N-acetylglucosamine + beta-D-Galactosyl-1,4-N-acetyl-D-glucosaminyl-glycoprotein <=> UDP + H+ + N-ACETYL-BETA-D-GLUCOSAMINYL-13-ETCETERA
8. Galbeta1->4GlcNAc-R beta1->6 N-acetylglucosaminyltransferase (rxn17530): UDP-N-acetylglucosamine + B-D-Gal-14-B-D-NAcGln-Glglycopeptides <=> UDP + H+ + N-ACETYL-BETA-D-GLUCOSAMINYL-16-ETCETERA. EC 2.4.1.150

Classes: Protein Glycosylation; Protein Modification; Glycan Biosynthesis; Macromolecule Modification; Glycan Pathways; Carbohydrate Biosynthesis

Contained in: terminal O-glycans residues modification (via type 2 precursor disaccharide)